SETDB1 activation through monoubiquitination by UBE2E3. (Human)
GO-CAM causal activity model. Organism: Homo sapiens.

Activities:
1. ubiquitin conjugating enzyme activity, enabled by UBE2E3 [PMID 27237050]
   input: SETDB1 [PMID 27237050]
   part of: protein monoubiquitination [PMID 27237050]
   directly positively regulates (+) step 2 (SETDB1 histone H3K9 trimethyltransferase activity) [PMID 27237050]

2. histone H3K9 trimethyltransferase activity, enabled by SETDB1 [PMID 14536086]
   occurs in: nucleus [PMID 27732843]
   part of: negative regulation of gene expression [PMID 39096901]

Gene products: SETDB1, UBE2E3